The interplay between purinergic signaling and ComC activation during sterile brain inflammation
ATP-Nlrp3 Inflammasome-Complement Cascade Axis in Sterile Brain Inflammation in Psychiatric Patients and its Impact on Stem Cell Trafficking. Mariusz Z. Ratajczak, et al. Stem Cell Rev. 2019;15(4):497-505. PMC6647482, Fig. 3

The interplay between purinergic signaling and ComC activation during sterile brain inflammation. Increase in extracellular ATP secreted level in brain tissue stimulates via P2X7 receptor Nlrp3 inflammasome in microglia cells. Activated microglia secrete IL-1, IL-18 and ROS that promote sterile inflammation in brain parenchyma. Microglia cells also release HMGB1 and S100a9 that as DAMPs activate MBL pathway of ComC activation. Release of ComC proteins cleavage fragments such as C3a and C5a anaphylatoxins maintains sterile inflammation state of brain

Possible Homo sapiens genes, matched automatically to the figure's text: HMGB1, C5, S100A9
